Left side:
- glycylglycylglycine [Gly-Gly-Gly zwitterion] (outside): CHEBI:195214; formula C6H11N3O4, charge 0; SMILES [NH3+]CC(=O)NCC(=O)NCC(=O)[O-]
- n x H(+) [hydron] (outside): CHEBI:15378; formula H, charge 1; SMILES [H+]
Right side:
- glycylglycylglycine [Gly-Gly-Gly zwitterion] (inside): CHEBI:195214; formula C6H11N3O4, charge 0; SMILES [NH3+]CC(=O)NCC(=O)NCC(=O)[O-]
- n x H(+) [hydron] (inside): CHEBI:15378; formula H, charge 1; SMILES [H+]
Reaction SMILES (left to right): [NH3+]CC(=O)NCC(=O)NCC(=O)[O-].[H+].[H+].[H+].[H+].[H+]>>[NH3+]CC(=O)NCC(=O)NCC(=O)[O-].[H+].[H+].[H+].[H+].[H+]
Status: approved, transport across a membrane, chemically balanced.

Enzymes curated in Swiss-Prot (8 proteins, 5 organisms):
- Homo sapiens (Human): SLC15A3, Solute carrier family 15 member 3 (Q8IY34; physiological direction left-to-right; experimental; PMID:16554811); SLC15A4, Solute carrier family 15 member 4 (Q8N697; physiological direction left-to-right; experimental; PMID:29224352)
- Bos taurus (Bovine): SLC15A4, Solute carrier family 15 member 4 (A6QQL0; physiological direction left-to-right; by similarity)
- Mus musculus (Mouse): Slc15a3, Solute carrier family 15 member 3 (Q8BPX9; physiological direction left-to-right; by similarity); Slc15a4, Solute carrier family 15 member 4 (Q91W98; physiological direction left-to-right; by similarity)
- Rattus norvegicus (Rat): Slc15a4, Solute carrier family 15 member 4 (O09014; physiological direction left-to-right; by similarity); Slc15a3, Solute carrier family 15 member 3 (Q924V4; physiological direction left-to-right; by similarity)
- Xenopus laevis (African clawed frog): slc15a4, Solute carrier family 15 member 4 (Q68F72; physiological direction left-to-right; by similarity)

Literature: PMID:29224352, PMID:31254495

These participants make up RHEA:76391: glycylglycylglycine(out) + n H(+)(out) = glycylglycylglycine(in) + n H(+)(in)
